NCF2: innate immunity interactions
Curated in InnateDB. Organism: Homo sapiens.

CREBBP interacts with NCF2 (physical association; NCF2 dna). electrophoretic mobility supershift assay, monocyte, histiocytic lymphoma cell, PMID 10570299
Complex of 3 interactors (physical association). anti bait coimmunoprecipitation, neutrophil, PMID 12913107
Complex of 3 interactors (physical association). pull down, PMID 15642721
Complex of 5 interactors (physical association). anti bait coimmunoprecipitation, neutrophil, PMID 12913107
IRF1 physically interacts with NCF2 (physical interaction; IRF1 as stimulator; NCF2 dna). electrophoretic mobility shift assay, monocyte, histiocytic lymphoma cell, PMID 10570299
IRF8 interacts with NCF2 (physical association; IRF8 dna, NCF2 dna). chromatin immunoprecipitation assays, monocyte, histiocytic lymphoma cell, PMID 15371411; electrophoretic mobility supershift assay, monocyte, histiocytic lymphoma cell, PMID 10570299
IRF8 interacts with NCF2 (physical association; NCF2 dna). chromatin immunoprecipitation assays, monocyte, histiocytic lymphoma cell, PMID 15371411; electrophoretic mobility supershift assay, monocyte, histiocytic lymphoma cell, PMID 10570299
NCF1 interacts with NCF2 (physical association). two hybrid, PMID 8676437; pull down, mature neutrophil, peripheral blood cell, PMID 8760383; affinity chromatography technology, PMID 16782902; pull down, PMID 19129478; anti bait coimmunoprecipitation, PMID 16782902; anti tag coimmunoprecipitation, PMID 16782902; two hybrid, PMID 16297854; anti bait coimmunoprecipitation, PMID 16297854
NCF2 interacts with NCF4 (physical association). two hybrid, PMID 9490029; affinity chromatography technology, PMID 11893732; two hybrid, PMID 11483497; anti bait coimmunoprecipitation, mature neutrophil, peripheral blood cell, PMID 8760383; affinity chromatography technology, PMID 12813044; affinity chromatography technology, PMID 16782902; anti tag coimmunoprecipitation, PMID 16782902; anti bait coimmunoprecipitation, PMID 16297854
NCF4 physically interacts with NCF2 (physical interaction). two hybrid, PMID 12813044; anti tag coimmunoprecipitation, PMID 12813044; two hybrid, PMID 11483497; pull down, PMID 11483497; two hybrid, PMID 9083043; pull down, PMID 11796733
S100A8 physically interacts with NCF2 (physical interaction). pull down, PMID 15642721